Seasonal Variability of a Caryophyllane Chemotype Essential Oil of Eugenia patrisii Vahl Occurring in the Brazilian Amazon
Seasonal Variability of a Caryophyllane Chemotype Essential Oil of Eugenia patrisii Vahl Occurring in the Brazilian Amazon. Ellen de Nazaré S. da Cruz, et al. Molecules. 2022 Apr;27(8):2417. PMC9025321, F4

Biosynthetic pathway of the main constituents from E. patrisii essential oil.
